Down Regulation, HMGCS2
Key event 474, AOP-Wiki

Level of organisation: Molecular
Cell type: eukaryotic cell
Component: process gene expression (GO:0010467), object hydroxymethylglutaryl-CoA synthase, mitochondrial (PR:000008638), action decreased
Upstream events: Inhibition, FoxA2
Downstream events: Decreased, Ketogenesis

Part of:
- NR1I2 (Pregnane X Receptor, PXR)  activation leading to hepatic steatosis (AOP 60, as key event)